Schematic diagram of the intestinal lymphatic transport pathway
Lipophilic activated ester prodrug approach for drug delivery to the intestinal lymphatic system. Jong Bong Lee, et al. J Control Release. 2018 Sep 28;286:10-19. PMC6143478, F1

Schematic diagram of the intestinal lymphatic transport pathway. Highly lipophilic drugs and prodrugs with appropriate physicochemical properties are able to associate with the chylomicrons (CM) in the enterocyte. The drug-CM complex is too large to penetrate the blood capillaries and therefore is passed on to the intestinal lymphatic system before reaching the systemic circulation. GI, gastrointestinal; BEX, bexarotene; RA, retinoic acid.
